Two-Pore Channels Regulate Expression of Various Receptors and Their Pathway-Related Proteins in Multiple Ways
Two-Pore Channels Regulate Expression of Various Receptors and Their Pathway-Related Proteins in Multiple Ways. Sonja Grossmann, et al. Cells. 2021 Jul;10(7):1807. PMC8307395, F3

Differential gene expression of TGF-β receptor signaling pathway proteins in TPC1-deficient MEF cells compared with wildtype cells. Color code indicates changes in expression. Up- and downregulated genes are displayed in red and blue, respectively. Genes that show no significant differential expression (q > 0.05) in RNA-seq are shown in white (fold change = 1). Figure was adopted from an illustration and by courtesy of Cell Signaling Technology, Inc.

Automatic matches of the figure's words to Homo sapiens gene names (unchecked): DAP3, ROCK1, CR2, CDC42, NFIB, HRAS, MAK
